Possible Homo sapiens genes, matched automatically to the figure's text: SRC, RXRA, VDR, NCOR1

Caption: A cartoon illustrates genomic and nongenomic actions of VDR signaling in inhibition of human CYP7A1 gene transcription in human hepatocytes. VDR ligands, 1α,25(OH)2-D3, or LCA stimulate intracellular translocation of VDR to both the plasma membranes. VDR ligands induce tyrosine (Y) phosphorylation of VDR and activate c-Src. VDR interacts with c-Src in the plasma membrane. Membrane VDR signaling activates c-Raf, probably through activation of the Shc/Grb2/Sos complex and Ras (data not shown), which then activates c-Raf and subsequently the MEK1/2/ERK1/2 MAPK pathway. VDR is also translocated to the nucleus through interaction with a heat shock protein 70, independent of the tyrosine kinase pathway. ERK1/2 is translocated to the nucleus and subsequently phosphorylates the serine/threonine (S/T) residues on nuclear VDR, RXRα, and HNF4α. The VDR/RXRα recruits corepressor NCoR-1 or SMRT to the BARE to displace the HNF4α/VDR/PGC-1α or SRC-1 complex and results in inactivating the CYP7A1 gene. It should be noted that NCoR-1/SMRT is recruited to RXRα that dimerizes with ligand-activated VDR. VDR interacts with HNF4α and prevents HNF4α from dimerization and binding to the BARE.
Paper: A Novel Bile Acid-Activated Vitamin D Receptor Signaling in Human Hepatocytes. Shuxin Han, et al. Mol Endocrinol. 2010 Jun;24(6):1151-1164. PMC2875805, F10
Pathway figure: Cartoon illustrates genomic and nongenomic actions of VDR signaling in inhibition of human CYP7A1 gene transcription in human hepatocytes
